1-naphthalen-2-yl-2-pyrrolidin-1-ylpentan-1-one
Homo sapiens, Comparative Toxicogenomics Database, MeSH C509270

Effects on cell and tissue processes:
- 1-naphthalen-2-yl-2-pyrrolidin-1-ylpentan-1-one results in decreased ATP biosynthetic process, in Hep G2 Cells (PMID 28645576)
- 1-naphthalen-2-yl-2-pyrrolidin-1-ylpentan-1-one results in decreased ATP biosynthetic process, in Hepatocytes, Cell Line (PMID 28645576)
- 1-naphthalen-2-yl-2-pyrrolidin-1-ylpentan-1-one results in decreased cell death, in Hep G2 Cells (PMID 28645576)
- 1-naphthalen-2-yl-2-pyrrolidin-1-ylpentan-1-one results in increased cell death, in Hepatocytes, Cell Line (PMID 28645576)
- 1-naphthalen-2-yl-2-pyrrolidin-1-ylpentan-1-one results in decreased cellular respiration, in Hep G2 Cells (PMID 28645576)
- 1-naphthalen-2-yl-2-pyrrolidin-1-ylpentan-1-one results in decreased glutathione biosynthetic process, in Hepatocytes, Cell Line (PMID 28645576)
- 1-naphthalen-2-yl-2-pyrrolidin-1-ylpentan-1-one results in increased lactate biosynthetic process, in Hepatocytes, Cell Line (PMID 28645576)
- 1-naphthalen-2-yl-2-pyrrolidin-1-ylpentan-1-one results in decreased NADH dehydrogenase (ubiquinone) activity, in Hep G2 Cells, Mitochondria (PMID 28645576)
- 1-naphthalen-2-yl-2-pyrrolidin-1-ylpentan-1-one affects regulation of mitochondrial membrane potential, in Hep G2 Cells (PMID 28645576)
- 1-naphthalen-2-yl-2-pyrrolidin-1-ylpentan-1-one results in decreased succinate dehydrogenase (ubiquinone) activity, in Hep G2 Cells, Mitochondria (PMID 28645576)
- 1-naphthalen-2-yl-2-pyrrolidin-1-ylpentan-1-one results in increased superoxide anion generation, in Hepatocytes, Cell Line (PMID 28645576)
- 1-naphthalen-2-yl-2-pyrrolidin-1-ylpentan-1-one results in decreased ubiquinol-cytochrome-c reductase activity, in Hep G2 Cells, Mitochondria (PMID 28645576)
